MNXR147952: chlorogenate hydrolase

Reaction: PMF [side 1] + (E)-caffeate [side 2] + H(+) [side 2] + L-quinate [side 2] = PMF [side 2] + chlorogenate [side 2] + H2O [side 2]
Mass and charge balanced. Transport between compartments.
Compounds:
- PMF (MNXM01; mnx:PMF), H, charge 1, SMILES [H+]
- (E)-caffeate (MNXM1370997; chebi:57770), C9H7O4, charge -1, SMILES O=C([O-])/C=C/C1=CC(O)=C(O)C=C1
- H(+) (MNXM1; mnx:PROTON), H, charge 1, SMILES [H+]
- L-quinate (MNXM736788; chebi:29751), C7H11O6, charge -1, SMILES O=C([O-])[C@]1(O)C[C@@H](O)[C@@H](O)[C@H](O)C1
- chlorogenate (MNXM727308; chebi:57644), C16H17O9, charge -1, SMILES O=C(/C=C/C1=CC(O)=C(O)C=C1)O[C@@H]1C[C@](O)(C(=O)[O-])C[C@@H](O)[C@H]1O
- H2O (WATER; mnx:WATER), H2O, charge 0, SMILES [H]O[H]

The same reaction in each source database:
- ModelSEED rxn12245 (chlorogenate hydrolase): H2O [inside] + Chlorogenate [inside] = H+ [outside] + Quinate [inside] + Caffeate [inside]
